Model for involvement of the TOR pathway in nitrogen-dependent regulation of the Rtg1 and Rtg3 transcription factors
Mechanism of Metabolic Control. Arash Komeili, et al. J Cell Biol. 2000 Nov 13;151(4):863-878. PMC2169436, F10

Model for involvement of the TOR pathway in nitrogen-dependent regulation of the Rtg1 and Rtg3 transcription factors. See text for details.

Text mining of the figure suggests these Homo sapiens genes: RORC
